MNXR169485: reaction in the MetaNetX namespace

Reaction: reduced [NADPH--hemoprotein reductase] + 1-(9Z-octadecenoyl)-sn-glycero-3-phosphocholine + O2 = oxidized [NADPH--hemoprotein reductase] + 1-[11-hydroxy-(9Z)-octadecenoyl]-sn-glycero-3-phosphocholine + H2O
Not balanced or not checked.

The same reaction in each source database:
- Rhea 50332: 1-(9Z-octadecenoyl)-sn-glycero-3-phosphocholine + reduced [NADPH--hemoprotein reductase] + O2 = 1-[11-hydroxy-(9Z)-octadecenoyl]-sn-glycero-3-phosphocholine + oxidized [NADPH--hemoprotein reductase] + H2O + H(+)
